AOP for thyroid disorder caused by triphenyl phosphate via TRβ activation
Adverse outcome pathway 393, AOP-Wiki. Short name: Thyroid hormone effect

Abstract:
The critical molecular initiating event (MIE) was the configuration changes of C-terminal helix 12 (H12) of thyroid hormone receptor β (TRβ) induced by triphenyl phosphate (TPP) binding. The transcriptomic analysis extended the related key event (KE1) at the subcellular level, such as changes in gene expression levels for coding cycle regulation (CCND1), inflammatory response (IL1A and IL6), and cell proliferation and apoptosis (BAD, TP53 and CASP9). Then, the KE2 at cellular levels such as apoptosis, cell cycle control, and cell proliferation were influenced accordingly. As a result, these alterations led to thyroid disorder as adverse outcomes.

Events in order:
1. Molecular initiating event: Increased, Hepatic thyroid hormone uptake/transport [tissue level]
2. Key event: Increase, Cell cycle disruption [cellular level]
3. Key event: Altered, Thyroid hormone-dependent gene expression [molecular level]
4. Key event: systemic inflammatory response syndrome [individual level]
5. Key event: Increase cell proliferation [cellular level]
6. Key event: Apoptosis [cellular level]

Prototypical stressors: Triphenyl phosphate (CAS 115-86-6)

Background:
A large number of studies reported that triphenyl phosphate (TPP) was detected from environmental and human samples, indicating potential environmental and health risks. Previous toxicology researches suggested that TPP was a potential endocrine disruptor, which was harmful to thyroid function . However, the potential thyroid hormone-disrupting effects of TPP were scarce and the mechanism remained unclear. Additional studies are required to further explore the toxicity pathway of thyroid dysfunction exposed by TPP.

Development strategy:
This study retrieved the data from comparative toxicogenomics database (CTD) and screened out the core gene. Molecular dynamics (MD) analysis was used to explore configuration changes and confirm molecular initiating event (MIE). The transcriptomic analysis was further utilized to supplement the relationships between MIEs and key events (KEs) of AOP.

Known modulating factors:
Modulating Factor (MF) | Influence or Outcome | KER(s) involved
| |